PHOSPHO-OMPR (cpd29513) in ModelSEED biochemistry

Formed in:
- OMPR-MONOMER + PHOSPHO-BARA-HIS <=> BARA-MONOMER + PHOSPHO-OMPR (rxn27732)
- OMPR-MONOMER + PHOSPHO-ENVZ <=> ENVZ-MONOMER + PHOSPHO-OMPR (rxn28764)